Complex: TERT-RMRP complex
Organism: Mus musculus
Complex Portal accession: CPX-22

A ribonucleoprotein complex that has RNA-directed RNA polymerase (RdRP) activity and produces double-stranded RNAs that can be processed into small interfering RNA in a Dicer (Q8R418)-dependent manner.

Properties: Composed of telomerase reverse transcriptase (TERT) and the non-coding RNA component of mitochondrial RNA processing endoribonuclease (RMRP).

Gene Ontology: RNA-directed 5'-3' RNA polymerase activity (GO:0003968); production of siRNA involved in RNA interference (GO:0030422); TERT-RMRP complex (GO:1990572)

Components:
1. Tert (Telomerase reverse transcriptase, UniProt O70372)
2. RNA URS00003E65A4_10090

Disease: Cartilage-hair hypoplasia [MIM:250250]: A form of short-limbed dwarfism due to skeletal dysplasia.
EC: 2.7.7.49
Rhea reactions: RHEA:22508
Evidence: biological system reconstruction evidence based on orthology evidence used in manual assertion (ECO:0005544)